Organism: Burkholderia mallei (strain ATCC 23344)

Sub-pathway: NH(3) and pyruvate from D-alanine
Step 1 of 1: D-amino acid dehydrogenase, gene dadA (BMA0408), UniProt Q62M46, EC 1.4.99.-
  a D-alpha-amino acid + A + H2O = a 2-oxocarboxylate + AH2 + NH4(+) [RHEA:18125]
  Cofactors: FAD

Pathway: D-alanine degradation (amino-acid degradation) in Burkholderia mallei (strain ATCC 23344).
